Data on one enzyme class from the literature (BRENDA) (part 9 of 10)

Thermal stability:
- 15-30 °C (the enzyme retains 75% of the initial activity after 18 h at 30°C in the pH range of 3.5-7.5, the enzyme is stable at temperatures below 15°C for at least 18 h but gradually loses activity at higher temperatures); Trichoderma sp. [Maeda 2008]
- 20-40 °C (activity decreases gradually with increasing temperature. 90%, 89%, 85%, 85%, and 72% at 20°C, 25°C, 30°C, 35°C, and 40°C in 5 h of incubation at pH 5.0); Trichoderma sp. [Morinaga 2011]
- 30 °C (24 h, loss of 20% activity); Ophiostoma piceae [Calero-Rueda 2002]
- 37 °C (80% loss of activity for acid CEase and 25% for neutral CEase at pH 7.0); Oryctolagus cuniculus [Hajjar 1983]
- 37 °C (inactivation by evaluation from 32°C to 37°C); Rattus sp. [Wee 1993, Durham 1984]
- 4-65 °C; Burkholderia cepacia [Takeda 2006]
- 45 °C (24 h, loss of 75% activity); Ophiostoma piceae [Calero-Rueda 2002]
- 45 °C (50% inactivation); Oryctolagus cuniculus [Imanaka 1984]
- 50 °C (10% loss of activity after 90 min); Fusarium oxysporum [Okawa 1977]
- 50 °C (3 h, 80% residual activity); Pseudomonas sp., Diutina rugosa [Kontkanen 2004]
- 53 °C (30 min, pH 7.0, stable); Pseudomonas aeruginosa [Sugihara 2002]
- 55 °C (discriminated at acid pH, neutral cholesterol esterases more heat-labile than acid cholesterol esterase); Homo sapiens [Negre 1987]
- 60 °C (complete loss of activity); Fusarium oxysporum [Okawa 1977]
- 60 °C (inactivation); Ophiostoma piceae [Calero-Rueda 2002]
- 60-70 °C (the enzyme loses about 81.8% of its activity after incubation at 60°C for 30 min, and loses all its activity after incubation at 70°C for 10 min); Acinetobacter sp. [Du 2010]
- 70 °C (30 min, 60% residual activity); Streptomyces sp. [Xiang 2006]
- 75 °C (30 min, 18% remaining activity for the free enzyme, 43% remaining activity for the immobilized enzyme, 48% remaining activity for the coimmobilized enzyme); Bos taurus [Malik 2002]
- 75 °C (almost complete loss of activity); Burkholderia cepacia [Takeda 2006]
- 90 °C (complete loss of activity after 15 min); Homo sapiens, Rattus sp. [Slotte 1986]

Stability:
- 50% loss of activity after storage at 4°C, 2 weeks; Rattus sp. [Brown 1980]
- ammonium sulfate precipitation increases stability; Rattus sp. [Wee 1993]
- freezing and storage at -80°C deactivate, addition of bovine serum albumin increases activity; Rattus sp. [Tuhackovaá 1980]
- highly unstable at 4°C; Homo sapiens [Winkler 1992]
- less stable in Tris-HCl buffer than in potassium phosphate buffer; Bos taurus [Tsujita 1993]
- mild digestion results in progressive and selective loss of activity; Rattus sp. [Natarajan 1996]
- more stable in aggregates than in monomers; Rattus sp. [Gallo 1981]
- neutral CEase stable to repeated freezing and thawing, acid CEase unstable; Oryctolagus cuniculus [Hajjar 1983]

Storage:
- -20°C, 5 mM sodium phosphate, 30% glycerol w/v, 0.04% Triton X-100 w/v, 15 mM 2-mercaptoethanol, pH 7.0, several weeks; Bos taurus [Cook 1983a]
- -20°C, 80% loss of activity, 2 weeks; Homo sapiens, Rattus sp. [Slotte 1986]
- -20°C, enzyme aggregates, 10 months; Rattus sp. [Gallo 1981]
- -70°C, 40% ethylene glycol, 5 mM 2-mercaptoethanol, 1 month; Oryctolagus cuniculus [Imanaka 1984]
- -70°C, 6 months; Sus scrofa [Rudd 1987]
- -70°C, neutral CEase, 1 month.; Oryctolagus cuniculus [Hajjar 1983]
- 0°C, 1 week; Rattus sp. [Tuhackovaá 1980]
- 25°C, in potassium phosphate buffer (pH 7.0), 30 days, 14.8% loss of activity; Acinetobacter sp. [Du 2010]
- 4°C, 0.02 mM bovine serum albumin, 20 h; Homo sapiens [Winkler 1992]
- 4°C, 100 mM potassium phosphate buffer at pH 7.0, up to 7 days, no loss of activity; Sus scrofa [Brown 2010]
- 4°C, in distilled water, 3 months during regular use in analysis, 30% loss of activity for the free enzyme, 17% loss of activity for the immobilized enzyme, 18% loss of activity for the coimmobilized enzyme; Bos taurus [Malik 2002]
- 4°C, in potassium phosphate buffer (pH 7.0), 30 days, 3.5% loss of activity; Acinetobacter sp. [Du 2010]
- 4°C, several days; Rattus sp. [Brown 1980]
- stable during long-term aqueous storage at room temperature; Streptomyces sp. [Xiang 2006]

Oxidation stability:
- thiols required for stabilizing activity; Homo sapiens [Sando 1985]

Organic solvents:
- enzyme is highly stable in various water-miscible organic solvents; Burkholderia cepacia [Takeda 2006]
- 2-propanol (10% v/v, 460% of initial activity, 30% v/v, 110% of initial activity); Burkholderia cepacia [Takeda 2006]
- Acetone (10% v/v, 570% of initial activity, 30% v/v, 53% of initial activity); Burkholderia cepacia [Takeda 2006]
- Acetone (reduces hydrolysis rate significantly); Rattus sp. [Tuhackovaá 1980]
- chloroform (most suitable for cholesteryl linoleate synthesis in polyethylene glycol-modified enzyme); Pseudomonas sp. [Mori 1992]
- dimethyl formamide (10% v/v, 540% of initial activity, 30% v/v, 98% of initial activity); Burkholderia cepacia [Takeda 2006]
- dimethyl sulfoxide (10% v/v, 500% of initial activity, 30% v/v, 110% of initial activity); Burkholderia cepacia [Takeda 2006]
- Ethanol (10% v/v, 580% of initial activity, 30% v/v, 98% of initial activity); Burkholderia cepacia [Takeda 2006]
- Glycerol (inactivates); Rattus sp. [Tuhackovaá 1980]
- Methanol (10% v/v, 680% of initial activity, 30% v/v, 58% of initial activity); Burkholderia cepacia [Takeda 2006]
- n-hexane (the enzyme loses 49% of the original activity when exposed to n-hexane for 19 h without agitation); Trichoderma sp. [Morinaga 2011]

Crystal structure:
- further purified commercial preparation enzyme bound to ligand of proposed formula C23H48O2, crystallization by hanging drop method from the monomeric fraction, 50 mM phosphate buffer, pH 7.3, containing PEG 3350, vapour diffusion against wells olution containing 21% PEG in the sam buffer, 293 K, 2 weeks, low-temperature X-ray diffraction structure determination and analysis at 1.4 A; Limtongozyma cylindracea [Pletnev 2003]
- vapor diffusion hanging drop technique, crystallized in two forms; Limtongozyma cylindracea [Ghosh 1991]

Cloning:
- expressed in HEK-293 cells; Homo sapiens [Okazaki 2008]
- expressed in HEK-293A cells; Mus musculus [Sakai 2014]
- expressed in Mus musculus liver; Homo sapiens [Zhao 2008]
- expressed in Nicotiana benthamiana; Homo sapiens [Du 2008]
- expressed in Pichia pastoris, resulting in higher activities than those obtained in the Ophistoma piceae cultures; Ophiostoma piceae [Calero-Rueda 2009]
- expressed in RAW264.7 cells; Mus musculus [Okazaki 2008]
- expression in lal-/- mice and macrophages; Homo sapiens [Yan 2006]
- expression in LDL receptor null mice; Homo sapiens [Zhao 2007b]
- GFP-tagged enzyme is overexpressed in RAW264.7 cells; Homo sapiens [Igarashi 2010b]
- overexpression in baculovirus-infected Sf9 cells; Rattus sp. [DiPersio 1992, Hui 1993]
- recombinant expression of C-terminally double-StrepII-tagged enzyme in HEK-293 EBNA cells; Homo sapiens, Mus musculus [Dato 2018]
- stable overexpression in human cell line THP1; Homo sapiens [Zhao 2007a]

Purification:
- 116fold; Pseudomonas aeruginosa [Sugihara 2002]
- 2-step chromatography techniques to homogeneity; Homo sapiens [Tanaka 1999]
- 2.4fold; Ophiostoma piceae [Calero-Rueda 2002]
- 2000fold to homogeneity by chromatography techniques; Rattus sp. [Wee 1993]
- 25000fold to homogeneity, chromatography steps, preparative slab gel electrophoresis, affinity chromatography; Oryctolagus cuniculus [Imanaka 1984]
- 3step chromatography techniques, preparative electrophoresis to homogeneity; Rattus sp. [Tuhackovaá 1980]
- 4-step chromatography techniques to homogeneity; Bos taurus [Tanaka 1999]
- 500fold, standard chromatography techniques to homogeneity; Rattus sp. [Gallo 1981]
- 700fold by protamine treatment, chromatography techniques to homogeneity; Saccharomyces cerevisiae [Taketani 1981]
- 90% purity by digitonin solubilization of lysosome-enriched pellets, chromatography steps; Rattus sp. [Brown 1980]
- 94% purity, chromatography techniques; Sus scrofa [Momsen 1977]
- ammonium sulfate precipitation, Superdex 200 gel filtration, and MacroPrep methyl column chromatography; Trichoderma sp. [Maeda 2008]
- butyl-Sepharose column chromatography and SP-Sepharose column chromatography; Homo sapiens [Du 2008]
- DEAE-Sepharose column chromatography, phenyl-Sepharose column chromatography, and Sephadex G-50 gel filtration (19.4% protein recovery with 11.5fold purification); Acinetobacter sp. [Du 2010]
- digitonin-solubilized, affinity chromatography to homogeneity; Rattus sp. [Gallo 1981]
- overexpression in Sf9 cells, heparin-Sepharose chromatography, gel filtration; Rattus sp. [DiPersio 1992]
- partial by chromatography techniques; Bos taurus [Thomas 1983, Cook 1983b]
- partial, 270fold by CaCl2-precipitation, Sephadex G-75 chromatography; Fusarium oxysporum [Okawa 1977]
- partial, 60fold, ultracentrifugation, chromatography steps; Bos taurus [Cook 1981]
- partial, 750fold, chromatography steps; Bos taurus [Cook 1983a]
- recombinant C-terminally double-StrepII-tagged enzyme from HEK-293 EBNA cells by affinity chromatography; Homo sapiens, Mus musculus [Dato 2018]
- removal of trypsin impurities from commercial CEase by affinity absorption on LBTI-agarose; Bos taurus [Stout 1985]
- The Ophiostoma piceae esterase is purified from 15-day-old cultures on glucose-peptone-yeast extract medium supplemented with 0.5% olive oil. Recombinant protein is purified following the same procedure from 7-day-old cultures growing on BMMY medium; Ophiostoma piceae [Calero-Rueda 2009]
- to homogeneity by chromatography techniques; Sus scrofa [Rudd 1987]
- to homogeneity by digitonin solubilization, chromatography steps, isoelectric focusing, isocratic HPLC; Sus scrofa [Labow 1983]
- to homogeneity by HPLC separation of temperature-labile and temperature-stable enzymes; Rattus sp. [Durham 1984]
- to homogeneity, 70fold for CEase-ISF I and 45fold for CEase-IF II, chromatography techniques; Oryctolagus cuniculus [Jamry 1995]

Application:
- in presence of taurocholate the enzyme is an effective cleaner for contact lenses stained with lipids consisting of cholesteryl oleate, tripalmitin, and stearyl stearate; Pseudomonas aeruginosa [Sugihara 2002]
- analysis (covalent immobilization of cholesterol oxidase and cholesterol esterase on electrochemically prepared polyaniline films for use as cholesterol biosensor. Biosensing electrodes have a response time of about 40 s, linearity from 50 to 500 mg/dl of cholesterol oleate concentration, and are thermally stable up to 46°C. The optimum pH range is 6.5-7.5, sensitivity as 0.00075 nA/mg dl and a lifetime of 6 weeks); Pseudomonas fluorescens [Singh 2006]
- analysis (covalent immobilization of cholesterol oxidase and cholesterol esterase onto tetraethylorthosilicate sol-gel films for use as cholesterol biosensor. Films show a thermal stability up to 55°C, response time as 180 s, linearity up to 780 mg/dl, shelf life of 1 month, and detection limit of 12 mg/dl cholesterol); Pseudomonas fluorescens [Singh 2007]
- analysis (immobilization of the enzyme alone or coimmobilization with cholesterol oxidase on zirkonia-coated acrylamine glass beads for analysis of total cholesterol in serum, long-term stability, precise measurements with the enzyme mixture at cholesterol concentration above 1 g/l); Bos taurus [Malik 2002]
- diagnostics (glutaraldehyde cross-linked and functionalized cholesterol esterase and cholesterol oxidase nanoparticles (ChENPs) can be used as biosensors. The biosensor exhibits optimal response at pH 5.5 and 40°C within 5 s when polarized at +0.25 V versus Ag/AgCl. The working/linear range of the biosensor is 10-700 mg/dl for cholesterol. The sensor shows high sensitivity and measures total cholesterol as low as 0.1 mg/dl. The biosensor is evaluated and employed for total cholesterol determination in sera of apparently healthy and diseased persons. Measurement of total cholesterol level in serum is very important due to its presumed relationship to atherosclerosis and cardiovascular diseases, nephritis, myxedema, obstructive jaundice, diabetes mellitus, and cerebral thrombosis); Sus scrofa [Aggarwal 2016]
- medicine (LAL plays a essential role in development, homeostasis, and function of T cells, LAL deficiency impairs T cell development in the thymus); Mus musculus [Qu 2009]
- medicine (enzyme expression in human macrophages is a potential target for attenuation of foam cell formation and regression of atherosclerotic plaques); Homo sapiens [Zhao 2007a]
- medicine (enzyme overexpression results in elevation of free cholesterol and depletion of cholesteryl esters, which are resistant to compensatory responses by other enzymes of cholesterol homeostasis); Rattus norvegicus [Langston 2005]
- medicine (hypocholesterolaemic mechanism of bitter melon aqueous extracts via inhibition of pancreatic cholesterol esterase and reduction of cholesterol micellar solubility); Homo sapiens [Su 2016]
- medicine (inhibition of this enzyme is highly effective in the treatment of hypercholesterolemia); Homo sapiens [John 2014]
- medicine (lowering of cholesterol levels in plasma low-density lipoprotein by cardiovascular drugs such as lovastatin, simvastatin, amlodipine, besylate, nifedipine, and hydralazine hydrochloride may result from inhibition of cholesterol esterase); Bos taurus [Chiou 2006]
- medicine (macrophage-specific expression of enzyme in LDL receptor null mice leads to a significant reduction in the lesion ara and cholesterol content of high-fat, high-cholesterol diet-induced atherosclerotic lesions. Lesions do not show increase in free cholesterol, are less necrotic, and contain significantly higher numbers of viable macrophage foam cells. Higher enzyme-mediated free cholesterol efflux results in enhanced flux of free cholesterol from macrophages to gall bladder bile and feces in vivo); Homo sapiens [Zhao 2007b]
- medicine (pancreatic enzyme preparation is used in human pancreatic cystic fibrosis therapy); Sus scrofa [Walters 2001]
- medicine (selective inhibitors may be useful therapeutics for limiting cholesterol absorption); Mesocricetus auratus [Heidrich 2004]
- nutrition (resveratrol and red wine polyphenolic extracts decrease enzyme activity. In vivo, these effects can decrease hydrolysis of dietary lipid esters and the absorption of free cholesterol); Rattus norvegicus [Sbarra 2005]
- nutrition (resveratrol and red wine polyphenolic extraxts decrease enzyme activity. In vivo, these effects can decrease hydrolysis of dietary lipid esters and the absorption of free cholesterol); Homo sapiens [Sbarra 2005]
- paper production (enzyme has biotechnological application in paper manufacturing since it efficiently hydrolyzes both triglycerides and sterol esters, which form pitch deposits during manufacturing of softwood and hardwood paper pulps, respectively); Ophiostoma piceae [Calero-Rueda 2002]

Enzyme: EC 3.1.1.13: sterol esterase.
Names used:
- acid cholesterol esterase; Homo sapiens, Rattus sp., Oryctolagus cuniculus [Negre 1987, Slotte 1986, Sando 1985, Hajjar 1983]
- acid cholesteryl esterase; Rattus sp. [van Berkel 1980]
- acid lipase; Oryctolagus cuniculus, Homo sapiens [Imanaka 1984, Sando 1985]
- BAL; Homo sapiens, Mus musculus [Singh 2017, Dato 2018, Singh 2018]
- bile salt activated lipase; Bos taurus [Smith 2001]
- bile salt-activated lipase; Homo sapiens, Bos taurus, Sus scrofa [Tanaka 1999, Hui 1993, Lin 2000, Lin 2011]
- bile salt-dependent cholesteryl ester hydrolase; Homo sapiens, Rattus sp. [Winkler 1992]
- bile salt-dependent lipase; Sus scrofa [Heynekamp 2008]
- bile salt-dependent lipase (contains triacylglycerol hydrolase, sterol ester hydrolase, and wax ester hydrolase activities); Oncorhynchus mykiss, Salmo salar [Bogevik 2008]
- bile salt-stimulated lipase; Sus scrofa [Walters 2001, Heynekamp 2008]
- bile-salt activated lipase; Homo sapiens, Mus musculus [Singh 2017, Dato 2018, Singh 2018]
- BSDL; Rattus norvegicus, Oncorhynchus mykiss, Salmo salar [Aubert-Jousset 2004, Bogevik 2008]
- Carboxyl ester lipase; Sus scrofa [Heynekamp 2008, Lin 2011]
- carboxylester lipase; Sus scrofa, Trichoderma sp. [Rudd 1987, Maeda 2008]
- carboxylesterase; Sus scrofa [Rudd 1987]
- CE hydrolase; Homo sapiens, Mus musculus [Okazaki 2008]
- CEase; Sus scrofa, Rattus sp., Oryctolagus cuniculus, Bos taurus, Limtongozyma cylindracea, Mesocricetus auratus, Trichoderma sp., Pseudomonas sp., Homo sapiens [Feaster 1996, Jamry 1995, Feaster 1997, Smith 2001, Stoddard Hatch 2002, Lin 2000, Heidrich 2004, Pietsch 2002, Heynekamp 2008, Maeda 2008, Chiou 2008, Li 2010, Saito 2010, John 2011, Lin 2011, Muscia 2014, Wei 2014, John 2014, Singh 2017, Su 2016, Singh 2018]
- CEase ISF I; Oryctolagus cuniculus [Jamry 1995]
- CEase ISF II; Oryctolagus cuniculus [Jamry 1995]
- CEH; Rattus sp., Bos taurus, Limtongozyma cylindracea, Rattus norvegicus, Mus musculus, Homo sapiens [Natarajan 1996, Shand 1995, Wee 1993, Kraemer 2002, Fresnedo 2001, Zhao 2008]
- cel; Homo sapiens, Mus musculus [Singh 2017, Dato 2018, Singh 2018]
- ChE; Limtongozyma cylindracea, Acinetobacter sp., Sus scrofa [Pletnev 2003, Du 2010, Aggarwal 2016]
- cholesterol esterase; Limtongozyma cylindracea, Bos taurus, Sus scrofa, Mesocricetus auratus, Trichoderma sp., Pseudomonas sp., Acinetobacter sp., Homo sapiens, Mus musculus [Pletnev 2003, Smith 2001, Stoddard Hatch 2002, Lin 2000, Malik 2002, Heidrich 2004, Pietsch 2002, Walters 2001, Maeda 2008, Chiou 2008, Saito 2010, Morinaga 2011, Du 2010, John 2011, Lin 2011, Muscia 2014, Wei 2014, John 2014, Aggarwal 2016, Singh 2017, Dato 2018, Su 2016, Singh 2018]
- cholesteryl ester hydrolase; Mus musculus, Homo sapiens, Rattus norvegicus [Fresnedo 2001, Zhao 2008]
- CRL1; Limtongozyma cylindracea [Stoddard Hatch 2002]
- CRL3; Limtongozyma cylindracea [Stoddard Hatch 2002]
- hCEase; Homo sapiens [Singh 2017, Dato 2018, Singh 2018]
- hormone-sensitive cholesterol ester hydrolase; Bos taurus [Cook 1981]
- hormone-sensitive lipase; Bos taurus [Tsujita 1993]
- HSL; Bos taurus [Tsujita 1993]
- KIAA1263/AADACL1; Mus musculus, Homo sapiens [Sekiya 2011]
- KIAA1363; Homo sapiens, Mus musculus [Okazaki 2008]
- LAL; Homo sapiens, Mus musculus [Yan 2006, Qu 2009, Du 2008]
- lysophospholipase; Sus scrofa [Lin 2011]
- lysosomal acid lipase; Homo sapiens, Mus musculus [Yan 2006, Qu 2009, Du 2008]
- mCEase; Mus musculus [Dato 2018]
- N-CEase; Mus musculus [Tomita 1996]
- NCEH; Mus musculus, Homo sapiens [Sekiya 2011, Igarashi 2010b, Sakai 2014]
- NCEH (native enzyme); Homo sapiens, Mus musculus [Okazaki 2008]
- NCEH (recombinant enzyme); Homo sapiens, Mus musculus [Okazaki 2008]

References:
[Imanaka 1984] Imanaka, T.; Amanuma-Muto, K.; Ohkuma, S.; Takano, T. Characterization of lysosomal acid lipase purified from rabbit liver (1984), J. Biochem., 96, 1089-1101.
[Tanaka 1999] Tanaka, H.; Mierau, I.; Ito, F. Purification and characterization of bovine pancreatic bile salt-activated lipase (1999), J. Biochem., 125, 883-890.
[Feaster 1996] Feaster, S.R.; Lee, K.; Baker, N.; Hui, D.Y.; Quinn, D.M. Molecular recognition by cholesterol esterase of active site ligands: structure-reactivity effects for inhibition by aryl carbamates and subsequent carbamylenzyme turnover (1996), Biochemistry, 35, 16723-16734.
[Natarajan 1996] Natarajan, R.; Ghosh, S.; McLean Grogan, W. Catalytic properties of the purified rat hepatic cytosolic cholesteryl ester hydrolase (1996), Biochem. Biophys. Res. Commun., 225, 413-419.
[Jamry 1995] Jamry, W.; Sasser, T.; Vijaya Kumar, B. Purification and identification of two distinct isoforms of rabbit pancreatic cholesterol esterase (1995), Int. J. Biochem. Cell Biol., 27, 415-423.
[Shand 1995] Shand, J.H.; West, D.W. Inhibition of neutral cholesteryl ester hydrolase by the glycolytic enzyme enolase. Is this a secondary function of enolase? (1995), Lipids, 30, 763-770.
[Wee 1993] Wee, S.; McLean Grogan, W. Testicular temperature-labile cholesteryl ester hydrolase (1993), J. Biol. Chem., 268, 8158-8163.
[Tsujita 1993] Tsujita,T.; Okuda, H. Hydrolysis of cholesteryl oleate liquid crystals by hormon-sensitive lipase (1993), J. Biochem., 113, 264-269.
[Ghosh 1991] Ghosh, D.; Erman, M.; Duax, W.L. Crystallization and preliminary diffraction analysis of cholesterol esterase from Candida cylindracea (1991), J. Steroid Biochem. Mol. Biol., 38, 663-665.
[Tomita 1996] Tomita, T.; Sawamura, F.; Uetsuka, R.; Chiba, T.; Miura, S.; Ikeda, M.; Tomita, I. Inhibition of cholesterylester accumulation by 17beta-estradiol in macrophages through activation of neutral cholesterol esterase (1996), Biochim. Biophys. Acta, 1300, 210-218.
[DiPersio 1992] DiPersio, L.P.; Kissel, J.A.; Hui, D.Y. Purification of pancreatic cholesterol esterase expressed in recombinant baculovirus-infected Sf9 cells (1992), Protein Expr. Purif., 3, 114-120.
[Winkler 1992] Winkler, K.E.; Harrison, E.H.; Marsh, J.B.; Glick, J.M. Characterization of a bile salt-dependent cholesteryl ester hydrolase activity secreted from HepG2 cells (1992), Biochim. Biophys. Acta, 1126, 151-158.
[Mori 1992] Mori, S.; Nakata,Y.; Endo, H. Enzymatic properties of polyethylene glycol-modified cholesterol esterase in organic solvents (1992), Biotechnol. Appl. Biochem., 16, 101-105.
[Negre 1987] Negre, A.; Salvayre, R.; Rogalle, P.; Dang, Q.Q.; Douste-Blazy, L. Acyl-chain specificity and properties of cholesterol esterases from normal and Wolman lymphoid cell lines (1987), Biochim. Biophys. Acta, 918, 76-82.
[Tuhackovaá 1980] Tuhackovaá, Z.; Kriz, O.; Hradec, J. Purification and some properties of a cholesterol esterase from rat liver (1980), Biochim. Biophys. Acta, 617, 439-445.
[Brown 1980] Brown, W.J.; Sgoutas, D.S. Purification of rat liver lysosomal cholesteryl ester hydrolase (1980), Biochim. Biophys. Acta, 617, 305-317.
[Slotte 1986] Slotte, J.P.; Ekman, S. Synthesis and hydrolysis of cholesteryl esters by isolated rat-liver lysosomes and cell-free extracts of human lung fibroblasts (1986), Biochim. Biophys. Acta, 879, 221-228.
[Sando 1985] Sando, G.N.; Rosenbaum, L.M. Human lysosomal acid lipase/cholesteryl ester hydrolase. Purification and properties of the form secreted by fibroblasts in microcarrier culture (1985), J. Biol. Chem., 260, 15186-15193.
[Feaster 1997] Feaster, S.R.; Quinn, D.M. Mechanism-based inhibitors of mammalian cholesterol esterase (1997), Methods Enzymol., 286, 231-252.
[Stout 1985] Stout, J.S.; Sutton, L.D.; Quinn, D.M. Acylenzyme mechanism and solvent isotope effects for cholesterol esterase-catalyzed hydrolysis of p-nitrophenyl butyrate (1985), Biochim. Biophys. Acta, 837, 6-12.
[Labow 1983] Labow, R.S.; Adams, K.A.H.; Lynn, K.R. Porcine cholesterol esterase, a multiform enzyme (1983), Biochim. Biophys. Acta, 749, 32-41.
[Durham 1984] Durham, L.A.; McLean Grogan, W. Characterization of multiple forms of cholesteryl ester hydrolase in the rat testis (1984), J. Biol. Chem., 259, 7433-7438.
[Cook 1983a] Cook, K.G.; Colbran, R.J.; Snee, J.; Yeaman, S.J. Cytosolic cholesterol ester hydrolase from bovine corpus luteum. Its purification, identification, and relationship to hormone-sensitive lipase (1983), Biochim. Biophys. Acta, 752, 46-53.
[Hajjar 1983] Hajjar, D.P.; Minick, C.R.; Fowler, S. Arterial neutral cholesteryl esterase. A hormone-sensitive enzyme distinct from lysosomal cholesteryl esterase (1983), J. Biol. Chem., 258, 192-198.
[Thomas 1983] Thomas, D.G.; Yeaman, S.J. Partial purification and characterization of bovine testicular cholesteryl ester hydrolase (1983), Biochem. Soc. Trans., 11, 704.
[Cook 1983b] Cook, K.G.; Colbran, R.J.; Yeaman, S.J. The identity of the cholesteryl ester hydrolase of bovine corpus luteum (1983), Biochem. Soc. Trans., 11, 703.
[Rudd 1987] Rudd, E.A.; Mizuno, N.K.; Brockman, H.L. Isolation of two forms of carboxylester lipase (cholesterol esterase) from porcine pancreas (1987), Biochim. Biophys. Acta, 918, 106-114.
[Cook 1981] Cook, K.G.; Lee, F.T.; Yeaman, S.J. Hormone-sensitive cholesterol ester hydrolase of bovine adrenal cortex: identification of the enzyme protein (1981), FEBS Lett., 132, 10-14.
[Gallo 1981] Gallo, L.L. Sterol ester hydrolase from rat pancreas (1981), Methods Enzymol., 71, 664-674.
[Taketani 1981] Taketani, S.; Nishino, T.; Katsuki, H. Purification and properties of sterol-ester hydrolase from Saccharomyces cerevisiae (1981), J. Biochem., 89, 1667-1673.
[Momsen 1977] Momsen, W.E.; Brockman, H.L. Purification and characterization of cholesterol esterase from porcine pancreas (1977), Biochim. Biophys. Acta, 486, 103-113.
[Okawa 1977] Okawa, Y.; Yamaguchi, T. Studies on sterol-ester hydrolase from Fusarium oxysporum. I. Partial purification and properties (1977), J. Biochem., 81, 1209-1215.
[van Berkel 1980] van Berkel, T.J.C.; Vaandrager H.; Kruijt, J.K.; Koster, J.F. Characteristics of acid lipase and acid cholesteryl esterase activity in parenchymal and non-parenchymal rat liver cells (1980), Biochim. Biophys. Acta, 617, 446-457.
[Hui 1993] Hui, D.Y.; Hayakawa, K.; Oizum, J. Lipoamidase activity in normal and mutagenized pancreatic cholesterol esterase (bile salt-stimulated lipase) (1993), Biochem. J., 291, 65-69.
[Pletnev 2003] Pletnev, V.; Addlagatta, A.; Wawrzak, Z.; Duax, W. Three-dimensional structure of homodimeric cholesterol esterase-ligand complex at 1.4 A resolution (2003), Acta Crystallogr. Sect. D, 59, 50-56.
[Smith 2001] Smith, R.E.; Burmaster, S.; Glaros, A.G.; Eick, J.D.; Walde, P.; Kostoryz, E.L.; Yourtee, D.M. Aromatic dental monomers affect the activity of cholesterol esterase (2001), Biochim. Biophys. Acta, 1550, 100-106.
[Stoddard Hatch 2002] Stoddard Hatch, M.; Brown, W.M.; Deck, J.A.; Hunsaker, L.A.; Deck, L.M.; Vander Jagt, D.L. Inhibition of yeast lipase (CRL1) and cholesterol esterase (CRL3) by 6-chloro-2-pyrones: comparison with porcine cholesterol esterase (2002), Biochim. Biophys. Acta, 1596, 381-391.
[Calero-Rueda 2002] Calero-Rueda, O.; Plou, F.J.; Ballesteros, A.; Martinez, A.T.; Martinez, M.J. Production, isolation and characterization of a sterol esterase from Ophiostoma piceae (2002), Biochim. Biophys. Acta, 1599, 28-35.
[Lin 2000] Lin, G.; Liao, W.C.; Chiou, S.Y. Quantitative structure-activity relationships for the pre-steady-state inhibition of cholesterol esterase by 4-nitrophenyl-N-substituted carbamates (2000), Bioorg. Med. Chem., 8, 2601-2607.
[Sugihara 2002] Sugihara, A.; Shimada, Y.; Nomura, A.; Terai, T.; Imayasu, M.; Nagai, Y.; Nagao, T.; Watanabe, Y.; Tominaga, Y. Purification and characterization of a novel cholesterol esterase from Pseudomonas aeruginosa, with its application to cleaning lipid-stained contact lenses (2002), Biosci. Biotechnol. Biochem., 66, 2347-2355.
[Malik 2002] Malik, V.; Pundir, C.S. Determination of total cholesterol in serum by cholesterol esterase and cholesterol oxidase immobilized and co-immobilized on to arylamine glass (2002), Biotechnol. Appl. Biochem., 35, 191-197.
[Heidrich 2004] Heidrich, J.E.; Contos, L.M.; Hunsaker, L.A.; Deck, L.M.; Vander Jagt, D.L. Inhibition of pancreatic cholesterol esterase reduces cholesterol absorption in the hamster (2004), BMC Pharmacol., 4, 5.
[Kraemer 2002] Kraemer, F.B.; Shen, W.J.; Natu, V.; Patel, S.; Osuga, J.; Ishibashi, S.; Azhar, S. Adrenal neutral cholesteryl ester hydrolase: identification, subcellular distribution, and sex differences (2002), Endocrinology, 143, 801-806.
[Fresnedo 2001] Fresnedo, O.; De Heredia, M.L.; Martinez, M.J.; Cristobal, S.; Rejas, M.T.; Cuezva, J.M.; Ochoa, B. Immunolocalization of a novel cholesteryl ester hydrolase in the endoplasmic reticulum of murine and human hepatocytes (2001), Hepatology, 33, 662-667.
[Pietsch 2002] Pietsch, M.; Gutschow, M. Alternate substrate inhibition of cholesterol esterase by thieno[2,3-d][1,3]oxazin-4-ones (2002), J. Biol. Chem., 277, 24006-24013.
[Walters 2001] Walters, M.P.; Conway, S.P. Cholesterol esterase activities in commercial pancreatic enzyme preparations and implications for use in pancreatic insufficient cystic fibrosis (2001), J. Clin. Pharm. Ther., 26, 425-431.
[Sbarra 2005] Sbarra, V.; Ristorcelli, E.; Petit-Thevenin, J.L.; Teissedre, P.L.; Lombardo, D.; Verine, A. In vitro polyphenol effects on activity, expression and secretion of pancreatic bile salt-dependent lipase (2005), Biochim. Biophys. Acta, 1736, 67-76.
[Takeda 2006] Takeda, Y.; Aono, R.; Doukyu, N. Purification, characterization, and molecular cloning of organic-solvent-tolerant cholesterol esterase from cyclohexane-tolerant Burkholderia cepacia strain ST-200 (2006), Extremophiles, 10, 269-177.
[Aubert-Jousset 2004] Aubert-Jousset, E.; Sbarra, V.; Lombardo, D. Site-directed mutagenesis of the distal basic cluster of pancreatic bile salt-dependent lipase (2004), J. Biol. Chem., 279, 39697-39704.
[Xiang 2006] Xiang, H.; Takaya, N.; Hoshino, T. Novel cholesterol esterase secreted by Streptomyces persists during aqueous long-term storage (2006), J. Biosci. Bioeng., 101, 19-25.
[Kontkanen 2004] Kontkanen, H.; Tenkanen, M.; Fagerstrom, R.; Reinikainen, T. Characterisation of steryl esterase activities in commercial lipase preparations (2004), J. Biotechnol., 108, 51-59.
[Langston 2005] Langston, T.B.; Hylemon, P.B.; Grogan, W.M. Over-expression of hepatic neutral cytosolic cholesteryl ester hydrolase in mice increases free cholesterol and reduces expression of HMG-CoAR, CYP27, and CYP7A1 (2005), Lipids, 40, 31-38.
[Yan 2006] Yan, C.; Lian, X.; Li, Y.; Dai, Y.; White, A.; Qin, Y.; Li, H.; Hume, D.A.; Du, H. Macrophage-specific expression of human lysosomal acid lipase corrects inflammation and pathogenic phenotypes in lal-/- mice (2006), Am. J. Pathol., 169, 916-926.
[Zhao 2007a] Zhao, B.; Song, J.; St Clair, R.W.; Ghosh, S. Stable overexpression of human macrophage cholesteryl ester hydrolase results in enhanced free cholesterol efflux from human THP1 macrophages (2007), Am. J. Physiol. Cell Physiol., 292, C405-C412.
[Singh 2006] Singh, S.; Solanki, P.R.; Pandey, M.K.; Malhotra, B.D. Covalent immobilization of cholesterol esterase and cholesterol oxidase on polyaniline films for application to cholesterol biosensor (2006), Anal. Chim. Acta, 568, 126-132.
[Singh 2007] Singh, S.; Singhal, R.; Malhotra, B.D. Immobilization of cholesterol esterase and cholesterol oxidase onto sol-gel films for application to cholesterol biosensor (2007), Anal. Chim. Acta, 582, 335-343.
[Chiou 2006] Chiou, S.Y.; Lai, G.W.; Lin, L.Y.; Lin, G. Kinetics and mechanisms of cholesterol esterase inhibition by cardiovascular drugs in vitro (2006), Indian J. Biochem. Biophys., 43, 52-55.
[Zhao 2007b] Zhao, B.; Song, J.; Chow, W.N.; St Clair, R.W.; Rudel, L.L.; Ghosh, S. Macrophage-specific transgenic expression of cholesteryl ester hydrolase significantly reduces atherosclerosis and lesion necrosis in Ldlr mice (2007), J. Clin. Invest., 117, 2983-2992.
[Qu 2009] Qu, P.; Du, H.; Wilkes, D.S.; Yan, C. Critical roles of lysosomal acid lipase in T cell development and function (2009), Am. J. Pathol., 174, 944-956.
[Bogevik 2008] Bogevik, A.S.; Tocher, D.R.; Waagboe, R.; Olsen, R.E. Triacylglycerol-, wax ester- and sterol ester-hydrolases in midgut of Atlantic salmon (Salmo salar) (2008), Aquac. Nutr., 14, 93-98.
[Heynekamp 2008] Heynekamp, J.J.; Hunsaker, L.A.; Vander Jagt, T.A.; Royer, R.E.; Deck, L.M.; Vander Jagt, D.L. Isocoumarin-based inhibitors of pancreatic cholesterol esterase (2008), Bioorg. Med. Chem., 16, 5285-5294.
[Okazaki 2008] Okazaki, H.; Igarashi, M.; Nishi, M.; Sekiya, M.; Tajima, M.; Takase, S.; Takanashi, M.; Ohta, K.; Tamura, Y.; Okazaki, S.; Yahagi, N.; Ohashi, K.; Amemiya-Kudo, M.; Nakagawa, Y.; Nagai, R.; Kadowaki, T.; Osuga, J.; Ishibashi, S. Identification of neutral cholesterol ester hydrolase, a key enzyme removing cholesterol from macrophages (2008), J. Biol. Chem., 283, 33357-33364.
[Maeda 2008] Maeda, A.; Mizuno, T.; Bunya, M.; Sugihara, S.; Nakayama, D.; Tsunasawa, S.; Hirota, Y.; Sugihara, A. Characterization of novel cholesterol esterase from Trichoderma sp. AS59 with high ability to synthesize steryl esters (2008), J. Biosci. Bioeng., 105, 341-349.
[Du 2008] Du, H.; Cameron, T.L.; Garger, S.J.; Pogue, G.P.; Hamm, L.A.; White, E.; Hanley, K.M.; Grabowski, G.A. Wolman disease/cholesteryl ester storage disease: efficacy of plant-produced human lysosomal acid lipase in mice (2008), J. Lipid Res., 49, 1646-1657.
[Zhao 2008] Zhao, B.; Song, J.; Ghosh, S. Hepatic overexpression of cholesteryl ester hydrolase enhances cholesterol elimination and in vivo reverse cholesterol transport (2008), J. Lipid Res., 49, 2212-2217.
[Chiou 2008] Chiou, S.Y.; Lin, M.C.; Hwang, M.T.; Chang, H.G.; Lin, G. Benzene-di-N-substituted carbamates as conformationally constrained substrate analogs of cholesterol esterase (2008), Protein J., 27, 276-282.
[Calero-Rueda 2009] Calero-Rueda, O.; Barba, V.; Rodriguez, E.; Plou, F.; Martinez, A.T.; Martinez, M.J. Study of a sterol esterase secreted by Ophiostoma piceae: sequence, model and biochemical properties (2009), Biochim. Biophys. Acta, 1794, 1099-1106.
[Li 2010] Li, B.; Zhou, B.; Lu, H.; Ma, L.; Peng, A.Y. Phosphaisocoumarins as a new class of potent inhibitors for pancreatic cholesterol esterase (2010), Eur. J. Med. Chem., 45, 1955-1963.
[Saito 2010] Saito, T.; Hong, P.; Tanabe, R.; Nagai, K.; Kato, K. Enzymatic hydrolysis of structurally diverse phthalic acid esters by porcine and bovine pancreatic cholesterol esterases (2010), Chemosphere, 81, 1544-1548.
[Morinaga 2011] Morinaga, N.; Maeda, A.; Mizuno, T.; Bunya, M.; Sugihara, S.; Sugihara, A. Synthesis of fatty acid sterol esters using cholesterol esterase from Trichoderma sp. AS59 (2011), Enzyme Microb. Technol., 48, 498-504.
[Sekiya 2011] Sekiya, M.; Osuga, J.; Igarashi, M.; Okazaki, H.; Ishibashi, S. The role of neutral cholesterol ester hydrolysis in macrophage foam cells (2011), J. Artheroscler. Thromb., 18, 359-364.
[Du 2010] Du, L.; Huo, Y.; Ge, F.; Yu, J.; Li, W.; Cheng, G.; Yong, B.; Zeng, L.; Huang, M. Purification and characterization of novel extracellular cholesterol esterase from Acinetobacter sp. (2010), J. Basic Microbiol., 50 Suppl 1, S30-S36.
[John 2011] John, S.; Thangapandian, S.; Sakkiah, S.; Lee, K.W. Discovery of potential pancreatic cholesterol esterase inhibitors using pharmacophore modelling, virtual screening, and optimization studies (2011), J. Enzyme Inhib. Med. Chem., 26, 535-545.
[Igarashi 2010b] Igarashi, M.; Osuga, J.; Isshiki, M.; Sekiya, M.; Okazaki, H.; Takase, S.; Takanashi, M.; Ohta, K.; Kumagai, M.; Nishi, M.; Fujita, T.; Nagai, R.; Kadowaki, T.; Ishibashi, S. Targeting of neutral cholesterol ester hydrolase to the endoplasmic reticulum via its N-terminal sequence (2010), J. Lipid Res., 51, 274-285.
[Brown 2010] Brown, A.; Hang, J.; Dussault, P.; Carr, T. Plant sterol and stanol substrate specificity of pancreatic cholesterol esterase (2010), J. Nutr. Biochem., 21, 736-740.
[Lin 2011] Lin, M.C.; Yeh, S.J.; Chen, I.R.; Lin, G. Stereoselective inhibition of cholesterol esterase by enantiomers of exo- and endo-2-norbornyl-N-n-butylcarbamates (2011), Protein J., 30, 220-227.
[Muscia 2014] Muscia, G.C.; Hautmann, S.; Buldain, G.Y.; Asis, S.E.; Guetschow, M. Synthesis and evaluation of 2-(1H-indol-3-yl)-4-phenylquinolines as inhibitors of cholesterol esterase (2014), Bioorg. Med. Chem. Lett., 24, 1545-1549.
[Wei 2014] Wei, Y.; Peng, A.Y.; Wang, B.; Ma, L.; Peng, G.; Du, Y.; Tang, J. Synthesis and biological evaluation of phosphorylated flavonoids as potent and selective inhibitors of cholesterol esterase (2014), Eur. J. Med. Chem., 74, 751-758.
[Sakai 2014] Sakai, K.; Igarashi, M.; Yamamuro, D.; Ohshiro, T.; Nagashima, S.; Takahashi, M.; Enkhtuvshin, B.; Sekiya, M.; Okazak, H.; Osuga, J.I.; Ishibashi, S. Critical role of neutral cholesteryl ester hydrolase 1 in cholesteryl ester hydrolysis in murine macrophages (2014), J. Lipid Res., 55, 2033-2040.
[John 2014] John, S.; Thangapandian, S.; Lazar, P.; Son, M.; Park, C.; Lee, K.W. New insights in the activation of human cholesterol esterase to design potent anti-cholesterol drugs (2014), Mol. Divers., 18, 119-131.
[Aggarwal 2016] Aggarwal, V.; Malik, J.; Prashant, A.; Jaiwal, P.K.; Pundir, C.S. Amperometric determination of serum total cholesterol with nanoparticles of cholesterol esterase and cholesterol oxidase (2016), Anal. Biochem., 500, 6-11 .
[Singh 2017] Singh, H.; Singh, J.V.; Gupta, M.K.; Singh, P.; Sharma, S.; Nepali, K.; Bedi, P.M.S. Benzoflavones as cholesterol esterase inhibitors Synthesis, biological evaluation and docking studies (2017), Bioorg. Med. Chem. Lett., 27, 850-854 .
[Dato 2018] Dato, F.M.; Sheikh, M.; Uhl, R.Z.; Schueller, A.W.; Steinkrueger, M.; Koch, P.; Neudoerfl, J.M.; Guetschow, M.; Goldfuss, B.; Pietsch, M. omega-Phthalimidoalkyl aryl ureas as potent and selective inhibitors of cholesterol esterase (2018), ChemMedChem, 13, 1833-1847 .
[Su 2016] Su, J.; Wang, H.; Ma, C.; Liu, C.; Gao, C.; Nie, R.; Tanver Rahman, M.R. Hypocholesterolaemic mechanism of bitter melon aqueous extracts via inhibition of pancreatic cholesterol esterase and reduction of cholesterol micellar solubility (2016), Int. J. Food Sci. Nutr., 67, 20-28 .
[Singh 2018] Singh, J.V.; Kaur, A.; Bhagat, K.; Gupta, M.K.; Singh, M.; Singh, H.; Bedi, P.M.S. 5,6-Benzoflavones as cholesterol esterase inhibitors synthesis, biological evaluation and docking studies (2018), MedChemComm, 9, 490-502 .